Compound: 3alpha,7alpha,12beta-Trihydroxy-5beta-cholanate
KEGG compound C04661
Also called: 3alpha,7alpha,12beta-Trihydroxy-5beta-cholanic acid

[Properties]
  Formula: C24H40O5
  Exact mass: 408.2876
  Mol weight: 408.5714

[Reactions]
  3alpha,7alpha,12beta-Trihydroxy-5beta-cholanate + NADP+ <=> 3alpha,7alpha-Dihydroxy-12-oxo-5beta-cholanate + NADPH + H+ (R03495, EC 1.1.1.238)

[Classification]
  Lipids > ST  Sterol lipids > ST04 Bile acids and derivatives > ST0401 C24 bile acids, alcohols, and derivatives

[Cross-references]
  PubChem: 7245
  ChEBI: 36240
  LIPIDMAPS: LMST04010085
  3DMET: B01770
  NIKKAJI: J363.682H
